Regulated entity: POU2F1
Type: protein
Organism: Homo sapiens
Identifier: P14859
Protein name: POU domain, class 2, transcription factor 1

Curated causal relations that act on it:
1. HMGB2 (High mobility group protein B2) up-regulates the activity of POU2F1 by binding.
  Evidence (PMID 7720710; Mus musculus, S194/5.XXO-1 cell; 2): HMG2 and Oct2 interact via their HMG domains and POU homeodomains, respectively. This interaction is not restricted to Oct2, as other members of the octamer transcription factor family like Oct1 and Oct6 also interact with HMG2. The interaction with HMG2 results in a marked increase in the sequence-specific DNA binding activity of the Oct proteins
2. POU2AF1 (POU domain class 2-associating factor 1) up-regulates POU2F1 by binding.
  Evidence (PMID 12727885; Homo sapiens, B-lymphocyte): Obf1 enhances transcriptional potential of oct1.
3. SNAPC (complex: SNAPC1, SNAPC3, SNAPC5, SNAPC4, SNAPC2) up-regulates the activity of POU2F1 by binding.
  Evidence (PMID 11056176): In the case of the human RNA polymerase II and III small nuclear RNA (snRNA) genes, whose core promoters consist of a proximal sequence element (PSE) and a PSE combined with a TATA box, respectively, the same multisubunit complex is involved in the establishment of RNA polymerase II and III initiation complexes. This factor, the snRNA-activating protein complex or SNAP(c), binds to the PSE of both types of promoters and contains five types of subunits, SNAP190, SNAP50, SNAP45, SNAP43, and SNAP19. SNAP(c) binds cooperatively with both Oct-1, an activator of snRNA promoters, and in the RNA polymerase III snRNA promoters, with TATA-binding protein, which binds to the TATA box located downstream of the PSE.
4. PER2 (Period circadian protein homolog 2) down-regulates the activity of POU2F1 by binding.
  Evidence (PMID 23836662; Homo sapiens, MCF-10A cell): This PER2-OCT1 interaction effectively converted OCT1 sites, which normally activate expression, into repressor sites by recruitment of a polycomb repressor complex including EZH2 and SUZ12, as well as HDAC2.
5. PRKAA1 (5'-AMP-activated protein kinase catalytic subunit alpha-1) down-regulates POU2F1 by phosphorylation at Ser385 (RRRKKRTsIETNIRV).
  Evidence (PMID 1684878; Homo sapiens): Mitosis-specific phosphorylation site in the homeodomain of oct-1 was phosphorylated in vitro by protein kinase a. Pka-mediated phosphorylation event was identified in the cns-specific pou domain protein brn-2/n-oct-3/pou3f2 (nieto et al. 2007). In this case, the modification, at a position homologous to oct1 s385, was found to alter binding specificity for complex dimeric sites.
  Evidence (PMID 9368058; Homo sapiens): Mitosis-specific phosphorylation site in the homeodomain of oct-1 was phosphorylated in vitro by protein kinase a. Pka-mediated phosphorylation event was identified in the cns-specific pou domain protein brn-2/n-oct-3/pou3f2 (nieto et al. 2007). In this case, the modification, at a position homologous to oct1 s385, was found to alter binding specificity for complex dimeric sites.
6. PRKDC (DNA-dependent protein kinase catalytic subunit) down-regulates POU2F1 by phosphorylation at Thr226 (LQAQNLLtQLPQQSQ), Ser232 (LTQLPQQsQANLLQS).
  Evidence (PMID 9368058; Homo sapiens): Through a similar strategy, t226 and s232 were characterized as the dna-pk phosphorylation sites